Pgm1 (MGI:MGI:97565)
GO-CAM causal activity model. Organism: Mus musculus.

Annotated activities:
- Pgm1 acts causally upstream of or within glucose metabolic process [PMID 5392465]
- Pgm1 has phosphoglucomutase activity [PMID 5392465]